Pathway: glycogen metabolism
Organism: Takifugu rubripes (Japanese pufferfish) (Fugu rubripes)

Class: Glycan biosynthesis

Member: Phosphorylase b kinase regulatory subunit alpha, liver isoform, gene phka2, UniProt Q9W6R1
  Regulation: By phosphorylation of various serine residues and by calcium.
  Location: Cell membrane; Lipid-anchor; Cytoplasmic side
  Function: Phosphorylase b kinase catalyzes the phosphorylation of serine in certain substrates, including troponin I. The alpha chain may bind calmodulin (By similarity).
